dTDP-4-ethylamino-3-O-methyl-2,4-dideoxy-L-threo-pentopyranose:calicheamicin-alpha3(I) 4-ethylamino-3-O-methyl-2,4-dideoxy-L-threo-pentosyltransferase
KEGG reaction R11421

[Equation]
dTDP-4-ethylamino-3-O-methyl-2,4-dideoxy-L-threo-pentopyranose + Calicheamicin alpha3(I) <=> dTDP + Calicheamicin gamma(1)I

[Compounds]
* dTDP (C00363, C10H16N2O11P2)
* Calicheamicin gamma(1)I (C11469, C55H74IN3O21S4)
* Calicheamicin alpha3(I) (C21342, C47H59IN2O19S4)
* dTDP-4-ethylamino-3-O-methyl-2,4-dideoxy-L-threo-pentopyranose (C21356, C18H31N3O13P2)

[Substrate-product pairs]
* dTDP / dTDP-4-ethylamino-3-O-methyl-2,4-dideoxy-L-threo-pentopyranose (RC00005)
* Calicheamicin gamma(1)I / Calicheamicin alpha3(I) (RC00049)

[Pathways]
* Biosynthesis of enediyne antibiotics (map01059)
* Metabolic pathways (map01100)
* Biosynthesis of secondary metabolites (map01110)

[Modules]
* Calicheamicin biosynthesis, calicheamicinone => calicheamicin (M00833)

[Enzymes]
* (EC 2.4.2.-)

[Orthologs]
* calicheamicin aminopentosyltransferase (calG4, K21262)
